Target: ZNF593
Organism: Homo sapiens
Identifier: O00488
Protein name: Zinc finger protein 593

Regulation collected from pathway and interaction resources:
Binding partners, no direction known: RAB1A [HPRD, SPIKE; PMID 16169070]

Intercellular roles and location: intracellular